SMF3 (SGD:S000004024)
Organism: Saccharomyces cerevisiae S288C
Type: Gene Ontology causal activity model

Annotated activities:
- SMF3 acts in iron ion transport [mutant phenotype: PMID 17681937]
- SMF3 acts in intracellular iron ion homeostasis [mutant phenotype: PMID 11027260]
- SMF3 has transmembrane transporter activity [sequence similarity: PMID 10930410]
Other statements:
- SMF3 (located in fungal-type vacuole membrane) [high throughput direct assay: PMID 26928762]